Relations of Homo sapiens GLIS3-AS1 in Comparative Toxicogenomics Database, through Pathway Commons

GLIS3-AS1 is affected by 17beta-estradiol [PMID 23019147]; S-(1,2-dichlorovinyl)-L-cysteine [PMID 35811015]; bisphenol A [PMID 31715268]; cisplatin [PMID 27392435]; lipopolysaccharide [PMID 35811015].